Pathway figure: Probable mechanisms of apigenin against liver fibrosis
Paper: Apigenin Alleviates Liver Fibrosis by Inhibiting Hepatic Stellate Cell Activation and Autophagy via TGF-β1/Smad3 and p38/PPARα Pathways. Jie Ji, et al. PPAR Res. 2021;2021:6651839. PMC7861947, Figure 6
Candidate Homo sapiens genes, from OCR of the figure and alias matching: TGFA, MMP2, SMAD3

Caption: Probable mechanisms of apigenin against liver fibrosis. Notes: apigenin inhibits the production of TGF-β1 in HSCs. The decrease of TGF-β1 results in the reduced activation of HSCs and downregulation of the TGF-β1/Smad3 and p38/PPARα signaling pathway, including decreased ECM production and inhibition of autophagy. Abbreviations: BDL: bile duct ligation; CCl4: carbon tetrachloride; ECM: extracellular matrix; HSCs: hepatic stellate cells.
